Possible Homo sapiens genes, matched automatically to the figure's text: PAM, LRIT1, SHCBP1, LYST, GJB2, PTPRF

Caption: Schematic diagram of flavonoid metabolic pathway. Abbreviations: PAL, phenylalanine ammonia-lyase; C4H, cinnamic acid 4-hydroxylase; 4CL, 4-coumarate CoA ligase; CHS, chalcone synthase; CHI, chalcone isomerase; IFS, isoflavone synthase; FNS, flavone synthase; F3H, flavanone 3-hydroxylase; F3′H, flavonoid 3′-hydroxylase; F3′5′H, flavanone 3′,5′-hydroxylase; FLS, flavonol synthase; DFR, dihydroflavonol-4-reductase; LAR, leucoanthocyanidin reductase; LDOX, leucoanthocyanidin dioxygenase; ANR, anthocyanidin reductase; UFGT, uridine diphosphate-glucose: flavonoid 3-O-glucosyltransferase
Paper: Medicinal Potential of Broussonetia papyrifera: Chemical Composition and Biological Activity Analysis. Ying Li, et al. Plants (Basel). 2025 Feb;14(4). PMC11859970, F2
Pathway figure: Flavonoid metabolic pathway
